Fatty acid biosynthesis in Podospora anserina (strain S / ATCC MYA-4624 / DSM 980 / FGSC 10383) (Pleurage anserina)

Class: Lipid metabolism

Member: Very-long-chain 3-oxoacyl-CoA reductase, gene Pa_6_6580, UniProt B2B3L4, EC 1.1.1.330
  a very-long-chain (3R)-3-hydroxyacyl-CoA + NADP(+) = a very-long-chain 3-oxoacyl-CoA + NADPH + H(+) [RHEA:48680]
  Location: Endoplasmic reticulum membrane; Single-pass membrane protein
  Evidence for the pathway: by similarity
